MNXR151185: quorum-quenching N-acyl-homoserine lactonase

Reaction: H(+) (MNXM1) + N-(butyryl)-L-homoserine (MNXM732170) = N-butyryl-L-homoserine lactone (MNXM739059) + H2O (WATER)
Mass and charge balanced.
Compounds:
- H(+) (MNXM1; mnx:PROTON), H, charge 1, SMILES [H+]
- N-(butyryl)-L-homoserine (MNXM732170; metacycM:CPD-10803), C8H14NO4, charge -1, SMILES CCCC(=O)N[C@@H](CCO)C(=O)[O-]
- N-butyryl-L-homoserine lactone (MNXM739059; chebi:29643), C8H13NO3, charge 0, SMILES CCCC(=O)N[C@@H]1CCOC1=O
- H2O (WATER; mnx:WATER), H2O, charge 0, SMILES [H]O[H]
EC numbers: 3.1.1.81 (quorum-quenching N-acyl-homoserine lactonase)

The same reaction in each source database:
- SABIO-RK 13606: H2O + N-Butyryl-L-homoserine lactone = N-Butyryl-L-homoserine
